(S)-reticuline biosynthesis (MetaCyc pathway class)

ModelSEED biochemistry holds 17 reactions in this class.

Broader classes: Isoquinoline and Benzylisoquinoline Alkaloid Biosynthesis; Alkaloid Biosynthesis; Nitrogen-Containing Secondary Compound Biosynthesis; Secondary Metabolite Biosynthesis

Pathways whose reactions all fall in this class (3):
- (S)-reticuline biosynthesis I (13 reactions)
- (S)-reticuline biosynthesis II (8 reactions)
- 4-hydroxyphenylpyruvate biosynthesis (1 reactions)